# cytochrome P450 family 135
KEGG ortholog K24241
Symbol: CYP135
EC: 1.14.-.-

[Functional classification]
- KEGG Orthology (KO) > Brite Hierarchies > Protein families: metabolism > Cytochrome P450
- Cytochrome P450 > Cytochrome P450, bacteria type > CYP135 family

[Genes in model organisms]
- Mycobacterium tuberculosis H37Rv: cyp135A1, cyp135B1

[Cross-references]
- COG: COG2124

[References]
- Kelkar DS et al. Proteogenomic analysis of Mycobacterium tuberculosis by high resolution mass spectrometry. Mol Cell Proteomics 10:M111.011627 (2011) doi:10.1074/mcp.M111.011445
